Organism: Mus musculus

Ligands in cell-cell communication lists:
1. Tnfsf10 (Tumor necrosis factor ligand superfamily member 10): listed by Baccin 2020, Cain 2020, CellChatDB v2, CellTalkDB, Ding 2016, LIANA mouse consensus, NicheNet v1, OmniPath ligrecextra, Yuzwa 2016; TRAIL signalling; secreted signaling; KEGG: mmu04060; stimulation; Cytokine; membrane ligand; curators' verdict: not expressed; PMID 10770955, 9311998, 11094155, 9325248, 15538968, 9082980, 20103630, 19427028, 10894160, 10549288, 26457518, 25043603, 21525171, 15688023, 22266862, 20097879, 10893238, 9613612, 10542098, 15766588, 23678861, 9242610, 16189514, 21822306, 9430226, 11239407, 10894161, 15110168, 21459798, 12628743, 9314565, 22585859, 16227629, 14585074
2. Col2a1 (Collagen alpha-1(II) chain): listed by Baccin 2020, LIANA mouse consensus, OmniPath ligrecextra; ecm ligand; curators' verdict: incorrect; PMID 9811967, 16189514
3. Fasl: listed by NicheNet v1, Yuzwa 2016; predicted
4. Fadd (FAS-associated death domain protein): listed by CellTalkDB; PMID 10862756
5. Fgfr4 (Fibroblast growth factor receptor 4): listed by LIANA mouse consensus
6. Pik3cb (Phosphatidylinositol 4,5-bisphosphate 3-kinase catalytic subunit beta isoform): listed by NicheNet v1; predicted

Receptor: Tnfrsf10b
Protein name: Tumor necrosis factor receptor superfamily member 10B